Pathway figure: P7 positively regulates the MPK3/6 pathway and inhibits callose-dependent antiviral defence, thereby promoting ToCV infection
Paper: A viral protein activates the MAPK pathway to promote viral infection by downregulating callose deposition in plants. Lixiao Feng, et al. Nat Commun. 2024;15(NA). PMC11618657, F7

Caption: Under normal condition (left column), the MPK3/6 was inactive, and the callose was localized in the cell wall. Upon ToCV infection (right column), the MPK3/6 was activated. ToCV P7 interacts with NbMPK3/6 and inhibits the entry of NbMPK3/6 into the nucleus. P7 then inhibits the immune response mediated by NbMPK3/6 and promotes ToCV replication. Subsequently, NbMPK3/6 phosphorylates P7 at S59. The phosphorylated P7 and NbMPK3 then localized to the plasma membrane. The phosphorylated P7 targets NbREM1.1 at the plasma membrane to inhibit its callose-inducing activity to promote ToCV movement in N. benthamiana plants
